# PU.1-Sin3A-Hdac-MeCP2 complex
Organism: Mus musculus
Source: CORUM 5.0

Subunits:
Hdac1
Mecp2
Sin3a
Spi1